Organism: Bacillus subtilis 168
Source: DBTBS 4.1

Genes
Genes Synonyms Direction Genome position Function COG ID
yfiZ
+ 920474..921475 COG0609P
yfhA
+ 921472..922503 COG0609P

Operon evidence: Northern blotting
Reference: Baichoo N, et al. (2002), BSORF, Genbank D85082

Promoters

Binding factor Regulation Location Absolute position Binding seq.(cis-element) Experimental evidence
Fur Negative ND 920404..920451 TGTCAATCCCTAATTGAGGATTATTCTCAAAAACAAACATTACATAGT Baichoo N, et al. (2002): FT
Fur Negative ND 920339..920388 TTCATCTTTTTCCTCCCAATATTGAAATTCATTATCATTTAGATCATAAT Baichoo N, et al. (2002): FT

Terminator

Terminator sequence Absolute position Position from stop codon Free energy [kcal/mol] Downstream of
TTACACCCATTTTCTTAAAAAAGAAAATGGGTTTTTTTGATAATGA
     >>>>>>>>>>>    <<<<<<<<<<<
922512..922537
9..34
-15.9
yfhA

Regulated operon: yfiZ-yfhA
